Ortholog: galactosylxylosylprotein 3-beta-galactosyltransferase
KEGG ortholog K00734
Symbol: B3GALT6
EC: 2.4.1.134

Reactions catalysed
UDP-D-galactose + G00155 <=> UDP + G00156 (R05927)

Pathways
Glycosaminoglycan biosynthesis - chondroitin sulfate / dermatan sulfate (map00532)
Glycosaminoglycan biosynthesis - heparan sulfate / heparin (map00534)
Metabolic pathways (map01100)

Modules
Glycosaminoglycan biosynthesis, linkage tetrasaccharide (M00057)

Diseases
SEMD with joint laxity type (H01494)
Ehlers-Danlos syndrome, spondylodysplastic type (H02239)
Al-Gazali syndrome (H02436)

Functional classification
KEGG Orthology (KO) > Brite Hierarchies > Protein families: metabolism > Glycosyltransferases
Enzymes > 2. Transferases > 2.4  Glycosyltransferases > 2.4.1  Hexosyltransferases > 2.4.1.134  galactosylxylosylprotein 3-beta-galactosyltransferase
Glycosyltransferases > Glycan extension > O-Glycan
Glycosyltransferase reactions [br08203.html] > Galactosyltransferase reactions

Genes in model organisms
Homo sapiens (human): B3GALT6
Mus musculus (house mouse): B3galt6
Drosophila melanogaster (fruit fly): beta3GalTII
Caenorhabditis elegans (nematode): sqv-2
Rattus norvegicus (rat): B3galt6
Danio rerio (zebrafish): b3galt6

Cross-references
GO: 0047220
CAZy: GT31

References
Bai X et al. Biosynthesis of the linkage region of glycosaminoglycans: cloning and activity of galactosyltransferase II, the sixth member of the beta 1,3-galactosyltransferase family (beta 3GalT6). J Biol Chem 276:48189-95 (2001) doi:10.1074/jbc.M107339200
